Regulon: TreR regulon
Species: Proteus mirabilis HI4320
Database: RegPrecise 3
Biological process: Trehalose utilization
Effector: Trehalose-6-phosphate
Regulator family: LacI
Regulator locus tag: PMI0293
Regulog: TreR - Enterobacteriales
Regulator type: Transcription factor
Regulation mode: repressor
Size: 4 genes in 1 operons
Method: comparative genomics reconstruction; positions are relative to the first gene's start codon

Regulated operons:
Operon treB-treP-pgmB-treY
  Site: TTATGGGAACGTTCCCATTG at -78 (score 6.8)
  treB (PMI0291): PTS system, trehalose-specific IIB component (EC 2.7.1.69) / PTS system, trehalose-specific IIC component (EC 2.7.1.69)
  treP (PMI0290): Trehalose-6-phosphate phosphorylase (EC 2.4.1.216)
  pgmB (PMI0289): beta-phosphoglucomutase
  treY (PMI0288): predicted trehalose-specific porin
